Myh14 (MGI:MGI:1919210)
GO-CAM causal activity model. Organism: Mus musculus.

Annotated activities:
- Myh14 has ATP binding [direct assay: PMID 15845534]
- Myh14 has actin filament binding [direct assay: PMID 14594953]
- Myh14 has microfilament motor activity [direct assay: PMID 15845534]
- Myh14 acts causally upstream of or within actin filament-based movement [direct assay: PMID 15845534]
Other statements:
- Myh14 (located in axon (part of neuron)) [direct assay: PMID 15880105]
- Myh14 (located in cytoplasm (part of neuron)) [direct assay: PMID 15880105]
- Myh14 (located in growth cone (part of neuron)) [direct assay: PMID 15880105]
- Myh14 (located in stress fiber) [direct assay: PMID 15774463]
- Myh14 (part of myosin complex) [direct assay: PMID 14594953]